# DVU1063 regulon

Organism: Desulfomicrobium baculatum DSM 4028
Source: RegPrecise 3
Regulator type: Transcription factor
Regulation mode: activator
Size: 9 genes in 4 operons
Method: comparative genomics reconstruction; positions are relative to the first gene's start codon

Regulated operons:
Operon flgE
  Site: GGAAAATTCTGCC at -50 (score 4.9)
  flgE (Dbac_1614): Flagellar hook protein FlgE
Operon Dbac_2476
  Site: GGCAAACCTTTCC at -112 (score 4.1)
  Dbac_2476: Conserved hypothetical protein
Operon flgD-flgE
  Sites: GGAAAAAGTTTCC at -52 (score 4.6); GGATATTTTTGCC at -28 (score 4)
  flgD (Dbac_2433): Flagellar basal-body rod modification protein FlgD
  flgE (Dbac_2432): Flagellar hook protein FlgE
Operon Dbac_2404-flgK-flgL-csrA-fliW
  Site: GGAAATTCTTGCC at -193 (score 4.5)
  Dbac_2404: FlgN family protein
  flgK (Dbac_2403): Flagellar hook-associated protein FlgK
  flgL (Dbac_2402): Flagellar hook-associated protein FlgL
  csrA (Dbac_2401): Carbon storage regulator
  fliW (Dbac_2400): Flagellar assembly factor FliW

Biological process: Motility
Regulator family: Fis
Regulator locus tag: Dbac_3302
Regulog: DVU1063 - Desulfovibrionales
